MNXR178666: TRANS-RXN0-468.ce

Reaction: Nucleosides [side 1] = Nucleosides [side 2]
Mass and charge balanced. Transport between compartments.
Compounds:
- Nucleosides (MNXM96970; seedM:cpd27688), C5H8O3*2, charge 0, SMILES [*][C@@H]1[C@H](O)[C@@H](CO)O[C@H]1[*]

The same reaction in each source database:
- ModelSEED rxn29195 (TRANS-RXN0-468.ce): Nucleosides [inside] = Nucleosides [outside]
